4-methylthiobutylhydroximoyl-glutathione (cpd23390) in ModelSEED biochemistry

formula C15H25N4O7S2, charge -1, mass 438.0; SMILES CSCCC/C(=N/O)SC[C@H](NC(=O)CC[C@H]([NH3+])C(=O)[O-])C(=O)NCC(=O)[O-]; InChIKey MZIFZNVMGWJZJS-CKPZPDRJSA-M

Synonyms: (E)-1-(glutathion-S-yl)-N-hydroxy-omega-(methylsulfanyl)butan-1-imine; (Z)-1-(glutathion-S-yl)-N-hydroxy-omega-(methylsulfanyl)butan-1-imine

MetaCyc CPD-12390

Formed in:
- GSH + 4-methylthiobutanonitrile oxide => H2O + 4-methylthiobutylhydroximoyl-glutathione (rxn21811)
- O2 + GSH + 4-Methylthiobutanaldoxime + Reduced flavin <=> 2 H2O + H+ + Flavin + 4-methylthiobutylhydroximoyl-glutathione (rxn44911)
Consumed in:
- H2O + 4-methylthiobutylhydroximoyl-glutathione <=> L-Glutamate + 4-methylthiobutylhydroximoyl-cysteinylglycine (rxn21819)